Polylysine
Rattus norvegicus, Comparative Toxicogenomics Database, MeSH D011107

Polylysine results in decreased activity of protein:
- Pnlip (PMID 16723640)
